MNXR121138: phospholipase C

Reaction: H(+) (MNXM1) + phosphocholine (MNXM229) + a 2-acyl-1-Z-alk-1-enyl-sn-glycerol (MNXM730377) = a plasmenylcholine (MNXM730345) + H2O (WATER)
Mass and charge balanced.
Compounds:
- H(+) (MNXM1; mnx:PROTON), H, charge 1, SMILES [H+]
- phosphocholine (MNXM229; chebi:295975), C5H13NO4P, charge -1, SMILES C[N+](C)(C)CCOP(=O)([O-])[O-]
- a 2-acyl-1-Z-alk-1-enyl-sn-glycerol (MNXM730377; metacycM:1-ALKENYL-2-ACYLGLYCEROL), C6H8O4*2, charge 0, SMILES [*]/C=C/OC[C@H](CO)OC([*])=O
- a plasmenylcholine (MNXM730345; metacycM:PLASMENYLCHOLINE), C11H20NO7P*2, charge 0, SMILES [*]/C=C/OC[C@H](COP(=O)([O-])OCC[N+](C)(C)C)OC([*])=O
- H2O (WATER; mnx:WATER), H2O, charge 0, SMILES [H]O[H]
EC numbers: 3.1.4.3 (phospholipase C)

The same reaction in each source database:
- MetaCyc RXN-17750: a plasmenylcholine + H2O => a 2-acyl-1-Z-alk-1-enyl-sn-glycerol + phosphocholine + H+
